# Frizzled-7 (gene FZD7, UniProt O75084, HMDBP07703, locus 2q33); also called Fz-7, FzE3, hFz7

Organism: Homo sapiens
Location: Membrane; Multi-pass membrane protein
General function: Involved in cell surface receptor linked signaling pathway
Specific function: Receptor for Wnt proteins. Most of frizzled receptors are coupled to the beta-catenin canonical signaling pathway, which leads to the activation of disheveled proteins, inhibition of GSK- 3 kinase, nuclear accumulation of beta-catenin and activation of Wnt target genes. A second signaling pathway involving PKC and calcium fluxes has been seen for some family members, but it is not yet clear if it represents a distinct pathway or if it can be integrated in the canonical pathway, as PKC seems to be required for Wnt-mediated inactivation of GSK-3 kinase. Both pathways seem to involve interactions with G-proteins. May be involved in transduction and intercellular transmission of polarity information during tissue morphogenesis and/or in differentiated tissues
Domains: Fz (PF01392), Frizzled (PF01534)

## Associated metabolites
Calcium

## Gene Ontology
Component: cell part; membrane
Function: molecular transducer activity; signal transducer activity; receptor activity; transmembrane receptor activity
Process: signaling; signaling pathway; cell surface receptor linked signaling pathway

## References
PMID 15815621, PMID 15489334, PMID 17224074, PMID 9707618, PMID 9813155